Ligand: Rarres2
Organism: Mus musculus
Protein name: Retinoic acid receptor responder protein 2

Receptors in cell-cell communication lists:
- Cmklr1 (Chemerin-like receptor 1): listed by Baccin 2020, Cain 2020, CellChatDB v2, ConnectomeDB2025, Ding 2016, LIANA mouse consensus, NicheNet v1, Skelly 2018; CHEMERIN signalling; secreted signaling; inferred from the human pair; ecm ligand; curators' verdict: not expressed; PMID 24671882, 14530373, 14675762, 14701797, 27716822, 27742615, 18165312, 23396314
- Ccrl2 (C-C chemokine receptor-like 2): listed by Baccin 2020, Cain 2020, CellTalkDB, ConnectomeDB2025, LIANA mouse consensus, Skelly 2018; ecm ligand; curators' verdict: correct; PMID 18794339, 27716822, 24671882
- Cmklr2 (Chemerin-like receptor 2): listed by Cain 2020, CellChatDB v2, ConnectomeDB2025, Ding 2016, Skelly 2018; CHEMERIN signalling; secreted signaling; inferred from the human pair; PMID 24671882, 18165312, 27716822, 34241650
- Gpr1: listed by Baccin 2020, NicheNet v1; ecm ligand; curators' verdict: correct; PMID 18165312, 23396314